EC 1.4.3.4: monoamine oxidase (BRENDA) (part 20 of 32)

IC50 (continued):
- 0.02 mM for Deprenyl (IC50: 0.020 mM); Homo sapiens [Dittmann 2004]
- 0.0201 mM for trans-3-(2-thienyl)-2-(N-phenylthiocarbamoyl)-3,3a,4,5,6,7-hexahydro-2H-indazol (pH 7.6, 37°C, MAO-A); Rattus norvegicus [Goekhan-Kelekci 2009]
- 0.0206 mM for (4Z)-1-benzyl-4-[(2E)-[(2-nitrophenyl)methylidene]hydrazinylidene]-3,4-dihydro-2lambda6,1-benzothiazine-2,2(1H)-dione (pH and temperature not specified in the publication); Homo sapiens [Ahmad 2018]
- 0.0208 mM for 1-methyl-N-(2-methyl-1H-indol-5-yl)-1lambda4-pyridine-3-carboxamide (pH 7.4, 37°C, MAO-A); Homo sapiens [Prins 2010]
- 0.02088 mM for 2-[2-(4-methylcyclohexylidene)hydrazinyl]-4-(4-nitrophenyl)-1,3-thiazole (MAO A, pH not specified in the publication, temperature not specified in the publication); Homo sapiens [Chimenti 2010a]
- 0.021 mM for 2-[2-oxo-7-(pyridin-3-ylmethoxy)-2H-chromen-4-yl]acetamide (pH 7.4, temperature not specified in the publication, MAO-A); Rattus norvegicus [Pisani 2009]
- 0.0214 mM for 3-acetyl-1-hydroxy-2-(thiophen-2-yl)-1H-indole-5,6-dicarbonitrile (pH 7.4, 37°C); Homo sapiens [Chirkova 2018]
- 0.0216 mM for 1-hydroxy-3-(4-methoxybenzoyl)-1H-indole-5,6-dicarboxylic acid (pH 7.4, 37°C); Homo sapiens [Chirkova 2018]
- 0.0216 mM for 4-phenyl-5H-indeno[1,2-d]pyrimidin-5-one (pH 7.4, 37°C); Rattus norvegicus [Carotti 2007]
- 0.022 mM for 2-(2,4-dioxo-1,3-thiazolidin-5-yl)-N-phenylacetamide (MAO-B, pH not specified in the publication, temperature not specified in the publication); Homo sapiens [Geldenhuys 2010]
- 0.0221 mM for malvidin (pH not specified in the publication, temperature not specified in the publication, MAO-A); Homo sapiens [Dreiseitel 2009]
- 0.0221 mM for peonidin (pH not specified in the publication, temperature not specified in the publication, MAO-B); Homo sapiens [Dreiseitel 2009]
- 0.0222 mM for 2-(4-methylphenyl)-3-propanoyl-1-(propanoyloxy)-1H-indole-5,6-dicarbonitrile (pH 7.4, 37°C); Homo sapiens [Chirkova 2018]
- 0.0222 mM for 3-butanoyl-1-(butanoyloxy)-2-(4-methylphenyl)-1H-indole-5,6-dicarbonitrile (pH 7.4, 37°C); Homo sapiens [Chirkova 2018]
- 0.0226 mM for 4-[(ethylamino)methyl]-7-[(3-fluorobenzyl)oxy]-2H-chromen-2-one methanesulfonate (pH 7.4, temperature not specified in the publication, MAO-A); Rattus norvegicus [Pisani 2009]
- 0.023 mM for 4-[1-acetyl-5-(3-chlorophenyl)-4,5-dihydro-1H-pyrazol-3-yl]phenol (IC50: 0.023 mM, MAO-B); Bos taurus [Chimenti 2006b]
- 0.023 mM for 5-bromo-N-(3-morpholinopropyl)nicotinamide (pH 7.4, 37°C, MAO-A); Rattus norvegicus [Shi 2010]
- 0.0231 mM for 2-[7-(benzyloxy)-2-oxo-2H-chromen-4-yl]-N,N-dimethylacetamide (pH 7.4, temperature not specified in the publication, MAO-A); Rattus norvegicus [Pisani 2009]
- 0.02373 mM for 2-(2-cyclohexylidenehydrazinyl)-4-(4-methylphenyl)-1,3-thiazole (MAO A, pH not specified in the publication, temperature not specified in the publication); Homo sapiens [Chimenti 2010a]
- 0.024 mM for 3-methoxyphenol (IC50: 0.024 mM, monoamine oxidase A); Homo sapiens [Tao 2005]
- 0.02415 mM for 2-(2-cyclohexylidenehydrazinyl)-4-(4-nitrophenyl)-1,3-thiazole (MAO A, pH not specified in the publication, temperature not specified in the publication); Homo sapiens [Chimenti 2010a]
- 0.0244 mM for (R,S)-amphetamine (IC50 for soluble enzyme: 0.0031 mM, IC50 for immobilized enzyme: 0.0244 mM, monoamine oxidase A); Homo sapiens [Markoglou 2004]
- 0.0245 mM for [2-(4-chlorophenyl)prop-2-en-1-yl]hydrazine; Homo sapiens [Dunkel 2008]
- 0.0247 mM for ethyl 4-hydroxy-3-methoxycinnamate (IC50: 0.0247 mM, monoamine oxidase A); Homo sapiens [Tao 2005]
- 0.025 mM for 1-acetyl-5-(3,4-dimethoxyphenyl)-3-phenyl-4,5-dihydro-1H-pyrazole (IC50: 0.025 mM, MAO-B); Bos taurus [Chimenti 2006b]
- 0.025 mM for 2-[1-(4-chlorophenyl)-5-(2-nitrophenyl)-4,5-dihydro-1H-pyrazol-3-yl]phenol (IC50: 0.025 mM, MAO-B); Bos taurus [Chimenti 2006b]
- 0.0251 mM for 3-acetyl-1-hydroxy-2-(4-methoxyphenyl)-1H-indole-5,6-dicarbonitrile (pH 7.4, 37°C); Homo sapiens [Chirkova 2018]
- 0.0253 mM for (4Z)-1-benzyl-4-[(2E)-(cyclopentylmethylidene)hydrazinylidene]-3,4-dihydro-2lambda6,1-benzothiazine-2,2(1H)-dione (pH and temperature not specified in the publication); Homo sapiens [Ahmad 2018]
- 0.026 mM for 2-(7-[(3-chlorobenzyl)oxy]-2-oxo-2H-chromen-4-yl)acetamide (pH 7.4, temperature not specified in the publication, MAO-A); Rattus norvegicus [Pisani 2009]
- 0.026 mM for 5-bromo-N-(2-morpholinoethyl)nicotinamide (pH 7.4, 37°C, MAO-A); Rattus norvegicus [Shi 2010]
- 0.026 mM for 5-chloro-6-hydroxy-N-(2-morpholinoethyl)nicotinamide (pH 7.4, 37°C, MAO-B); Rattus norvegicus [Shi 2010]
- 0.026 mM for 7-(benzyloxy)-4-[2-(dimethylamino)ethyl]-2H-chromen-2-one (pH 7.4, temperature not specified in the publication, MAO-A); Rattus norvegicus [Pisani 2009]
- 0.0265 mM for 2-[2-oxo-7-(pyridin-4-ylmethoxy)-2H-chromen-4-yl]acetamide (pH 7.4, temperature not specified in the publication, MAO-A); Rattus norvegicus [Pisani 2009]
- 0.0268 mM for pelargonidin (pH not specified in the publication, temperature not specified in the publication, MAO-A); Homo sapiens [Dreiseitel 2009]
- 0.02681 mM for 4-(2,4-dichlorophenyl)-2-[(2E)-2-(2-methylcyclohexylidene)hydrazinyl]-1,3-thiazole (MAO B, pH not specified in the publication, temperature not specified in the publication); Homo sapiens [Chimenti 2010a]
- 0.027 mM for (5Z)-3-(2-aminoethyl)-5-(2-methoxybenzylidene)-1,3-thiazolidine-2,4-dione (MAO-B, pH not specified in the publication, temperature not specified in the publication); Homo sapiens [Geldenhuys 2010]
- 0.027 mM for 1-hydroxy-3-(4-methoxybenzoyl)pyrrolo[3,4-f]indole-5,7(1H,6H)-dione (pH 7.4, 37°C); Homo sapiens [Chirkova 2018]
- 0.0271 mM for (2E,4E,12E)-13-(1,3-benzodioxol-5-yl)-N-(2-methylpropyl)trideca-2,4,12-trienamide (inhibition of MAO-A); Mus musculus [Lee 2008b]
- 0.0271 mM for methyl (2E,4E)-5-(1,3-benzodioxol-5-yl)penta-2,4-dienoate (inhibition of MAO-A); Homo sapiens [Upadhyay 2009]
- 0.0278 mM for 7-nitroindazole (pH 7.4, 37°C, MAO-B); Homo sapiens [BRENDA reference 712076]
- 0.028 mM for 2-chloro-6-methyl-N-(2-morpholinoethyl)nicotinamide (pH 7.4, 37°C, MAO-A); Rattus norvegicus [Shi 2010]
- 0.029 mM for 1-N-methylthiocarbamoyl-3-(4-methoxyphenyl)-5-(2-pyrrolyl)-4,5-dihydro-(1H)-pyrazole (pH 7.6, 37°C, selective for MAO-B, no preincubation); Rattus norvegicus [Gökhan-Kelekci 2007]
- 0.0294 mM for delphinidin-3-O-beta-D-glucoside (pH not specified in the publication, temperature not specified in the publication, MAO-A); Homo sapiens [Dreiseitel 2009]
- 0.0295 mM for cyanidin (pH not specified in the publication, temperature not specified in the publication, MAO-A); Homo sapiens [Dreiseitel 2009]
- 0.0297 mM for 11H-indolo[3,2-c]cinnoline (pH 7.4, 37°C); Rattus norvegicus [Carotti 2007]
- 0.0299 mM for (4Z)-1-benzyl-4-[(2E)-[1-(4-fluorophenyl)ethylidene]hydrazinylidene]-3,4-dihydro-2lambda6,1-benzothiazine-2,2(1H)-dione (pH and temperature not specified in the publication); Homo sapiens [Ahmad 2018]
- 0.0299 mM for 5-(4-bromophenyl)-N-ethyl-3-(4-fluorophenyl)-4,5-dihydro-1H-pyrazole-1-carbothioamide (isoform MAO-A, at pH 7.6 and 37°C); Rattus norvegicus [Koc 2014]
- 0.03 mM for 1-N-methylthiocarbamoyl-3-(4-chlorophenyl)-5-(2-pyrrolyl)-4,5-dihydro-(1H)-pyrazole (pH 7.6, 37°C, selective for MAO-A, no preincubation); Rattus norvegicus [Gökhan-Kelekci 2007]
- 0.03 mM for 4-(1-acetyl-5-phenyl-4,5-dihydro-1H-pyrazol-3-yl)benzene-1,3-diol (IC50: 0.03 mM, MAO-B); Bos taurus [Chimenti 2006b]
- 0.03 mM for 4-[1-acetyl-5-(4-methylphenyl)-4,5-dihydro-1H-pyrazol-3-yl]phenol (IC50: 0.03 mM, MAO-B); Bos taurus [Chimenti 2006b]
- 0.0302 mM for 4-hydroxy-3-methoxyphenyl acetone (IC50: 0.0302 mM, monoamine oxidase A); Homo sapiens [Tao 2005]
- 0.03044 mM for 5-(4-bromophenyl)-N-cyclopropyl-3-(4-fluorophenyl)-4,5-dihydro-1H-pyrazole-1-carbothioamide (isoform MAO-A, at pH 7.6 and 37°C); Rattus norvegicus [Koc 2014]
- 0.0305 mM for peonidin (pH not specified in the publication, temperature not specified in the publication, MAO-A); Homo sapiens [Dreiseitel 2009]
- 0.0308 mM for 4-(4-chlorophenyl)-5H-indeno[1,2-c]pyridazin-5-one (pH 7.4, 37°C); Rattus norvegicus [Carotti 2007]
- 0.031 mM for 3-chloro-N-(2-methyl-1H-indol-5-yl)benzamide (pH 7.4, 37°C, MAO-A); Homo sapiens [Prins 2010]
- 0.03103 mM for 4-[2-[(2E)-2-(2-methylcyclohexylidene)hydrazinyl]-1,3-thiazol-4-yl]benzonitrile (MAO A, pH not specified in the publication, temperature not specified in the publication); Homo sapiens [Chimenti 2010a]
- 0.0312 mM for 4-(4-methoxyphenyl)-2-[2-(4-methylcyclohexylidene)hydrazinyl]-1,3-thiazole (MAO B, pH not specified in the publication, temperature not specified in the publication); Homo sapiens [Chimenti 2010a]
- 0.0312 mM for cis-3-(2-thienyl)-2-(N-phenylthiocarbamoyl)-3,3a,4,5,6,7-hexahydro-2H-indazol (pH 7.6, 37°C, MAO-A); Rattus norvegicus [Goekhan-Kelekci 2009]
- 0.0314 mM for delphinidin-3-O-beta-D-glucoside (pH not specified in the publication, temperature not specified in the publication, MAO-B); Homo sapiens [Dreiseitel 2009]
- 0.0315 mM for petunidin (pH not specified in the publication, temperature not specified in the publication, MAO-A); Homo sapiens [Dreiseitel 2009]
- 0.0318 mM for 4-(2-aminoethyl)-7-[(3-chlorobenzyl)oxy]-2H-chromen-2-one (pH 7.4, temperature not specified in the publication, MAO-A); Rattus norvegicus [Pisani 2009]
- 0.033 mM for selegiline (pH and temperature not specified in the publication); Homo sapiens [Cheng 2019]
- 0.0332 mM for cyanidin-3-O-beta-D-rutinoside (pH not specified in the publication, temperature not specified in the publication, MAO-A); Homo sapiens [Dreiseitel 2009]
- 0.034 mM for (-)-6-hydroxytrypargine (pH 7.4, 37°C, MAO-A); Homo sapiens [Saidemberg 2009]
- 0.034 mM for 4-phenyl-5H-indeno[1,2-d]pyrimidin-5-one (pH 7.4, 37°C); Rattus norvegicus [Carotti 2007]
- 0.034 mM for 6-chloro-N-(2-morpholinoethyl)nicotinamide (pH 7.4, 37°C, MAO-B); Rattus norvegicus [Shi 2010]
- 0.0341 mM for malvidin-3-O-beta-D-galactoside (pH not specified in the publication, temperature not specified in the publication, MAO-B); Homo sapiens [Dreiseitel 2009]
- 0.0342 mM for 1-thiocarbamoyl-3-(4-chlorophenyl)-5-(2-chloro-3,4-dimethoxyphenyl)-4,5-dihydro-1H-pyrazole (no preincubation, monoamine oxidase A); Rattus norvegicus [Palaska 2008]
- 0.03422 mM for 2-[2-(4-methylcyclohexylidene)hydrazinyl]-4-phenyl-1,3-thiazole (MAO A, pH not specified in the publication, temperature not specified in the publication); Homo sapiens [Chimenti 2010a]
- 0.0343 mM for cyanidin-3-O-beta-D-glucoside (pH not specified in the publication, temperature not specified in the publication, MAO-A); Homo sapiens [Dreiseitel 2009]
- 0.0344 mM for eugenol (IC50: 0.0344 mM, monoamine oxidase A); Homo sapiens [Tao 2005]
- 0.0348 mM for 1-(N-methylthiocarbamoyl)-3-(4-chlorophenyl)-4-methyl-4,5-dihydropyrazole (pH 7.4, 37°C, recombinant MAO-B); Homo sapiens [Maccioni 2010]
- 0.0348 mM for delphinidin (pH not specified in the publication, temperature not specified in the publication, MAO-A); Homo sapiens [Dreiseitel 2009]
- 0.035 mM for 2-bromo-N-(3-morpholinopropyl)nicotinamide (pH 7.4, 37°C, MAO-A); Rattus norvegicus [Shi 2010]
- 0.0351 mM for cyanidin-3-O-beta-D-rutinoside (pH not specified in the publication, temperature not specified in the publication, MAO-B); Homo sapiens [Dreiseitel 2009]
- 0.03522 mM for 4-(4-chlorophenyl)-2-[(2E)-2-(2-methylcyclohexylidene)hydrazinyl]-1,3-thiazole (MAO A, pH not specified in the publication, temperature not specified in the publication); Homo sapiens [Chimenti 2010a]
- 0.0356 mM for 3-acetyl-1-(acetyloxy)-2-phenyl-1H-indole-5,6-dicarbonitrile (pH 7.4, 37°C); Homo sapiens [Chirkova 2018]
- 0.0359 mM for cyanidin-3-O-beta-D-galactoside (pH not specified in the publication, temperature not specified in the publication, MAO-A); Homo sapiens [Dreiseitel 2009]
- 0.036 mM for 2-(aminooxy)-1-(3,4-dimethoxyphenyl)ethanol; Homo sapiens [Dunkel 2008]
- 0.03645 mM for 3-phenyl-4-(phenylseleno)isoquinoline (isoform MAO-B, at pH 7.4 and 37°C); Rattus norvegicus [Sampaio 2016]
- 0.0365 mM for 5-chloro-2-[(E)-(prop-2-yn-1-ylimino)methyl]phenol (MAO B, pH not specified in the publication, temperature not specified in the publication); Homo sapiens [Jia 2010]
- 0.0368 mM for malvidin-3-O-beta-D-glucoside (pH not specified in the publication, temperature not specified in the publication, MAO-B); Homo sapiens [Dreiseitel 2009]
- 0.0371 mM for ladostigil (isoform MAO-B, at pH 8.0 and 37°C); Homo sapiens [Sun 2013]
- 0.03724 mM for 5-(4-chlorophenyl)-3-(4-fluorophenyl)-N-phenyl-4,5-dihydro-1H-pyrazole-1-carbothioamide (isoform MAO-A, at pH 7.6 and 37°C); Rattus norvegicus [Koc 2014]
- 0.03796 mM for 4-(2,4-difluorophenyl)-2-[(2E)-2-(2-methylcyclohexylidene)hydrazinyl]-1,3-thiazole (MAO A, pH not specified in the publication, temperature not specified in the publication); Homo sapiens [Chimenti 2010a]
- 0.038 mM for 1-acetyl-5-(2-methylphenyl)-3-phenyl-4,5-dihydro-1H-pyrazole (IC50: 0.038 mM, MAO-B); Bos taurus [Chimenti 2006b]
- 0.038 mM for 2-phenyl-2H-indeno[1,2-c]pyridazine-3,5-dione (pH 7.4, 37°C); Rattus norvegicus [Carotti 2007]
- 0.038 mM for 4-[1-acetyl-5-(2,4-dimethoxyphenyl)-4,5-dihydro-1H-pyrazol-3-yl]benzene-1,3-diol (IC50: 0.038 mM, MAO-B); Bos taurus [Chimenti 2006b]
- 0.038 mM for clorgiline (pH and temperature not specified in the publication); Homo sapiens [Cheng 2019]
- 0.038 mM for delphinidin (pH not specified in the publication, temperature not specified in the publication, MAO-B); Homo sapiens [Dreiseitel 2009]
- 0.0381 mM for peonidin-3-O-beta-D-glucoside (pH not specified in the publication, temperature not specified in the publication, MAO-A); Homo sapiens [Dreiseitel 2009]
- 0.0382 mM for 1-thiocarbamoyl-3-(4-chlorophenyl)-5-(3,4-dimethoxyphenyl)-4,5-dihydro-1H-pyrazole (no preincubation, monoamine oxidase A); Rattus norvegicus [Palaska 2008]
- 0.039 mM for (+)-6-hydroxytrypargine (pH 7.4, 37°C, MAO-A); Homo sapiens [Saidemberg 2009]
- 0.039 mM for safinamide (pH and temperature not specified in the publication); Homo sapiens [Cheng 2019]
- 0.0393 mM for malvidin-3-O-beta-D-galactoside (pH not specified in the publication, temperature not specified in the publication, MAO-A); Homo sapiens [Dreiseitel 2009]
- 0.0399 mM for (4Z)-1-benzyl-4-[(2E)-[1-(furan-2-yl)ethylidene]hydrazinylidene]-3,4-dihydro-2lambda6,1-benzothiazine-2,2(1H)-dione (pH and temperature not specified in the publication); Homo sapiens [Ahmad 2018]
- 0.04 mM for 2-(1-phenyl-4,5-dihydro-1H-pyrazol-3-yl)phenol (IC50: 0.04 mM, MAO-B); Bos taurus [Chimenti 2006b]
- 0.04 mM for 2-[1-acetyl-5-(3,4-dimethoxyphenyl)-4,5-dihydro-1H-pyrazol-3-yl]phenol (IC50: 0.04 mM, MAO-B); Bos taurus [Chimenti 2006b]
- 0.04 mM for 3-(2,4-dimethoxyphenyl)-1-phenyl-4,5-dihydro-1H-pyrazole (IC50: 0.04 mM, MAO-B); Bos taurus [Chimenti 2006b]
- 0.04 mM for 4-[1-acetyl-5-(4-chlorophenyl)-4,5-dihydro-1H-pyrazol-3-yl]phenol (IC50: 0.04 mM, MAO-B); Bos taurus [Chimenti 2006b]
- 0.0407 mM for peonidin-3-O-beta-D-glucoside (pH not specified in the publication, temperature not specified in the publication, MAO-B); Homo sapiens [Dreiseitel 2009]
- 0.041 mM for 1-acetyl-3,5-diphenyl-4,5-dihydro-1H-pyrazole (IC50: 0.041 mM, MAO-B); Bos taurus [Chimenti 2006b]
- 0.04124 mM for 2-[(2E)-2-(2-methylcyclohexylidene)hydrazinyl]-4-phenyl-1,3-thiazole (MAO A, pH not specified in the publication, temperature not specified in the publication); Homo sapiens [Chimenti 2010a]
- 0.0414 mM for 6-[(3-iodophenyl)methoxy]-3-[(3-iodophenyl)methyl]quinazolin-4(3H)-one (pH and temperature not specified in the publication); Homo sapiens [Qhobosheane 2019]
- 0.0419 mM for (4Z)-1-benzyl-4-[(2E)-[1-(5-chloro-2-hydroxyphenyl)ethylidene]hydrazinylidene]-3,4-dihydro-2lambda6,1-benzothiazine-2,2(1H)-dione (pH and temperature not specified in the publication); Homo sapiens [Ahmad 2018]
- 0.0419 mM for 3-acetyl-1-(acetyloxy)-2-phenyl-1H-indole-5,6-dicarbonitrile (pH 7.4, 37°C); Homo sapiens [Chirkova 2018]
- 0.042 mM for 2,4-dimethoxy-5-hydroxybenzaldehyde (IC50: 0.042 mM, monoamine oxidase A); Homo sapiens [Tao 2005]
- 0.042 mM for 4-[1-acetyl-5-(4-methylphenyl)-4,5-dihydro-1H-pyrazol-3-yl]benzene-1,3-diol (IC50: 0.042 mM, MAO-B); Bos taurus [Chimenti 2006b]
- 0.0426 mM for pelargonidin (pH not specified in the publication, temperature not specified in the publication, MAO-B); Homo sapiens [Dreiseitel 2009]
- 0.0432 mM for petunidin (pH not specified in the publication, temperature not specified in the publication, MAO-B); Homo sapiens [Dreiseitel 2009]
- 0.04356 mM for 4-(4-fluorophenyl)-2-[(2E)-2-(2-methylcyclohexylidene)hydrazinyl]-1,3-thiazole (MAO A, pH not specified in the publication, temperature not specified in the publication); Homo sapiens [Chimenti 2010a]
- 0.044 mM for 4-(aminomethyl)-N,N'-dimethylpyridine-3,5-diamine dihydrochloride; Rattus norvegicus [Bertini 2005]
- 0.0443 mM for (4Z)-1-benzyl-4-[(2E)-[1-(5-chloro-2-hydroxyphenyl)ethylidene]hydrazinylidene]-3,4-dihydro-2lambda6,1-benzothiazine-2,2(1H)-dione (pH and temperature not specified in the publication); Homo sapiens [Ahmad 2018]
- 0.0445 mM for 1-N-ethylthiocarbamoyl-3-(4-chlorophenyl)-5-(2-pyrrolyl)-4,5-dihydro-(1H)-pyrazole (pH 7.6, 37°C, selective for MAO-A, no preincubation); Rattus norvegicus [Gökhan-Kelekci 2007]
- 0.0447 mM for 4-(2,4-dichlorophenyl)-2-[(2E)-2-(2-methylcyclohexylidene)hydrazinyl]-1,3-thiazole (MAO A, pH not specified in the publication, temperature not specified in the publication); Homo sapiens [Chimenti 2010a]
- 0.045 mM for 2-hydroxy-N-(2-morpholinoethyl)nicotinamide (pH 7.4, 37°C, MAO-A); Rattus norvegicus [Shi 2010]
- 0.045 mM for 5,6-dichloro-N-(3-morpholinopropyl)nicotinamide (pH 7.4, 37°C, MAO-B); Rattus norvegicus [Shi 2010]
- 0.04546 mM for 4-(4-fluorophenyl)-2-[2-(4-methylcyclohexylidene)hydrazinyl]-1,3-thiazole (MAO A, pH not specified in the publication, temperature not specified in the publication); Homo sapiens [Chimenti 2010a]
- 0.0456 mM for 3-benzoyl-1-hydroxy-1H-indole-5,6-dicarboxylic acid (pH 7.4, 37°C); Homo sapiens [Chirkova 2018]
- 0.04575 mM for 2-(2-cyclohexylidenehydrazinyl)-4-(2,4-difluorophenyl)-1,3-thiazole (MAO A, pH not specified in the publication, temperature not specified in the publication); Homo sapiens [Chimenti 2010a]
- 0.0464 mM for cyanidin-3-O-beta-D-galactoside (pH not specified in the publication, temperature not specified in the publication, MAO-B); Homo sapiens [Dreiseitel 2009]
- 0.047 mM for 4-[(2E)-3-(4-chlorophenyl)prop-2-enoyl]phenyl methanesulfinate (pH 7.4, 37°C, MAO-B); Homo sapiens [Chimenti 2009b]
- 0.0471 mM for 2-methyl-9H-indeno[2,1-d]pyrimidin-9-one (pH 7.4, 37°C); Rattus norvegicus [Carotti 2007]
- 0.0471 mM for 3-acetyl-1-hydroxy-2-(4-methylphenyl)-1H-indole-5,6-dicarbonitrile (pH 7.4, 37°C); Homo sapiens [Chirkova 2018]
- 0.0478 mM for malvidin-3-O-beta-D-glucoside (pH not specified in the publication, temperature not specified in the publication, MAO-A); Homo sapiens [Dreiseitel 2009]
- 0.048 mM for 5,6-dichloro-N-(2-morpholinoethyl)nicotinamide (pH 7.4, 37°C, MAO-B); Rattus norvegicus [Shi 2010]
- 0.04835 mM for 2-(2-cyclohexylidenehydrazinyl)-4-phenyl-1,3-thiazole (MAO A, pH not specified in the publication, temperature not specified in the publication); Homo sapiens [Chimenti 2010a]
- 0.0491 mM for (4Z)-1-benzyl-4-[(2E)-[1-(pyridin-2-yl)ethylidene]hydrazinylidene]-3,4-dihydro-2lambda6,1-benzothiazine-2,2(1H)-dione (pH and temperature not specified in the publication); Homo sapiens [Ahmad 2018]
- 0.0494 mM for 1-(N-methylthiocarbamoyl)-3-(4-methoxyphenyl)-4-methyl-4,5-dihydropyrazole (pH 7.4, 37°C, recombinant MAO-B); Homo sapiens [Maccioni 2010]
- 0.05 mM for (2E)-3-[4-(benzyloxy)phenyl]-1-(4-fluorophenyl)prop-2-en-1-one (pH 7.4, 37°C, MAO-B); Homo sapiens [Chimenti 2009b]
- 0.05 mM for 3-(4-methylphenyl)-1-phenyl-4,5-dihydro-1H-pyrazole (IC50: 0.05 mM, MAO-B); Bos taurus [Chimenti 2006b]
- 0.0508 mM for 7-[(3-chlorobenzyl)oxy]-4-[(dimethylamino)methyl]-2H-chromen-2-one (pH 7.4, temperature not specified in the publication, MAO-A); Rattus norvegicus [Pisani 2009]
- 0.051 mM for 1-(N-methylthiocarbamoyl)-3-(4-fluorophenyl)-4,5-dihydropyrazole (pH 7.4, 37°C, recombinant MAO-B); Homo sapiens [Maccioni 2010]
- 0.051 mM for 1-N-ethylthiocarbamoyl-3-(4-methoxyphenyl)-5-(2-pyrrolyl)-4,5-dihydro-(1H)-pyrazole (pH 7.6, 37°C, selective for MAO-B, no preincubation); Rattus norvegicus [Gökhan-Kelekci 2007]
- 0.0522 mM for (4Z)-1-benzyl-4-[(2E)-[(3-methylphenyl)methylidene]hydrazinylidene]-3,4-dihydro-2lambda6,1-benzothiazine-2,2(1H)-dione (pH and temperature not specified in the publication); Homo sapiens [Ahmad 2018]
- 0.0523 mM for 1-thiocarbamoyl-3-(4-methylphenyl)-5-(3,4-dimethoxyphenyl)-4,5-dihydro-1H-pyrazole (preincubation 60 min, monoamine oxidase B); Rattus norvegicus [Palaska 2008]
- 0.053 mM for 4-chloro-N-(3-morpholinopropyl)nicotinamide (pH 7.4, 37°C, MAO-B); Rattus norvegicus [Shi 2010]
- 0.0534 mM for 1-(N-methylthiocarbamoyl)-3-(3-methylphenyl)-4,5-dihydropyrazole (pH 7.4, 37°C, recombinant MAO-B); Homo sapiens [Maccioni 2010]
- 0.05451 mM for 2-(2-cyclopentylidenehydrazinyl)-4-(2,4-dichlorophenyl)-1,3-thiazole (MAO A, pH not specified in the publication, temperature not specified in the publication); Homo sapiens [Chimenti 2010a]
- 0.055 mM for 3-(benzyloxy)-5H-indeno[1,2-c]pyridazin-5-one (pH 7.4, 37°C); Rattus norvegicus [Carotti 2007]
- 0.055 mM for 5-bromo-N-(2-morpholinoethyl)nicotinamide (pH 7.4, 37°C, MAO-B); Rattus norvegicus [Shi 2010]
- 0.05522 mM for 3-(4-fluorophenyl)-5-(4-methoxyphenyl)-N-phenyl-4,5-dihydro-1H-pyrazole-1-carbothioamide (isoform MAO-A, at pH 7.6 and 37°C); Rattus norvegicus [Koc 2014]
- 0.056 mM for 3-[(E)-(2,4-dioxo-1,3-thiazolidin-5-ylidene)amino]benzoic acid (MAO-B, pH not specified in the publication, temperature not specified in the publication); Homo sapiens [Geldenhuys 2010]
- 0.056 mM for 6-hydroxy-N-(3-morpholinopropyl)nicotinamide (pH 7.4, 37°C, MAO-A); Rattus norvegicus [Shi 2010]
- 0.0568 mM for (4Z)-1-benzyl-4-[(2E)-[1-(furan-2-yl)ethylidene]hydrazinylidene]-3,4-dihydro-2lambda6,1-benzothiazine-2,2(1H)-dione (pH and temperature not specified in the publication); Homo sapiens [Ahmad 2018]
- 0.059 mM for 1-N-allylthiocarbamoyl-3-(4-methoxyphenyl)-5-(2-pyrrolyl)-4,5-dihydro-(1H)-pyrazole (pH 7.6, 37°C, selective for MAO-B, no preincubation); Rattus norvegicus [Gökhan-Kelekci 2007]
- 0.05928 mM for 2-(2-cycloheptylidenehydrazinyl)-4-(2,4-dichlorophenyl)-1,3-thiazole (MAO A, pH not specified in the publication, temperature not specified in the publication); Homo sapiens [Chimenti 2010a]
- 0.0599 mM for (4Z)-1-benzyl-4-[(2E)-(1-phenylethylidene)hydrazinylidene]-3,4-dihydro-2lambda6,1-benzothiazine-2,2(1H)-dione (pH and temperature not specified in the publication); Homo sapiens [Ahmad 2018]
- 0.06 mM for 1-amino-3,4-dihydroquinolin-2(1H)-one (37°C, no preincubation); Rattus norvegicus [Sunal 2007]
- 0.06 mM for 2-[1-acetyl-5-(4-methoxyphenyl)-4,5-dihydro-1H-pyrazol-3-yl]benzene-1,3-diol (IC50: 0.06 mM, MAO-B); Bos taurus [Chimenti 2006b]
- 0.06128 mM for 3-(4-fluorophenyl)-N-methyl-5-phenyl-4,5-dihydro-1H-pyrazole-1-carbothioamide (isoform MAO-A, at pH 7.6 and 37°C); Rattus norvegicus [Koc 2014]
- 0.06135 mM for clorogyline (pH and temperature not specified in the publication); Homo sapiens [Ahmad 2018]
- 0.0616 mM for malvidin 3-O,5-O-di-beta-D-glucoside (pH not specified in the publication, temperature not specified in the publication, MAO-A); Homo sapiens [Dreiseitel 2009]
- 0.062 mM for 4-(1-acetyl-4,5-dihydro-1H-pyrazol-3-yl)phenol (IC50: 0.062 mM, MAO-B); Bos taurus [Chimenti 2006b]
- 0.0624 mM for 2,6-dimethoxyphenol (IC50: 0.0624 mM, monoamine oxidase A); Homo sapiens [Tao 2005]
- 0.063 mM for 2-(4-chlorophenyl)-N-cyclohexyl-2-(3-ethynyl-2-oxo-4-phenylquinolin-1(2H)-yl)acetamide (37°C, no preincubation); Rattus norvegicus [Sunal 2007]
- 0.063 mM for 4-(aminomethyl)-N,N'-diethylpyridine-3,5-diamine dihydrochloride; Rattus norvegicus [Bertini 2005]
- 0.0634 mM for Clorgyline (MAO-B, pH not specified in the publication, temperature not specified in the publication); Homo sapiens [Alcaro 2010]
- 0.0638 mM for 1-thiocarbamoyl-3-(4-methylphenyl)-5-(2-chloro-3,4-dimethoxyphenyl)-4,5-dihydro-1H-pyrazole (preincubation 60 min, monoamine oxidase B); Rattus norvegicus [Palaska 2008]
- 0.065 mM for 1-thiocarbamoyl-3-(4-methylphenyl)-5-(3,4-dimethoxyphenyl)-4,5-dihydro-1H-pyrazole (no preincubation, monoamine oxidase B); Rattus norvegicus [Palaska 2008]
- 0.065 mM for 5-bromo-N-(3-morpholinopropyl)nicotinamide (pH 7.4, 37°C, MAO-B); Rattus norvegicus [Shi 2010]
- 0.066 mM for 1-(benzylideneamino)-3,4-dihydroquinolin-2(1H)-one (37°C, no preincubation); Rattus norvegicus [Sunal 2007]
- 0.066 mM for 1-N-phenylthiocarbamoyl-3-(4-methoxyphenyl)-5-(2-pyrrolyl)-4,5-dihydro-(1H)-pyrazole (pH 7.6, 37°C, selective for MAO-B, no preincubation); Rattus norvegicus [Gökhan-Kelekci 2007]
- 0.06725 mM for Deprenyl (pH and temperature not specified in the publication); Homo sapiens [Ahmad 2018]
- 0.0676 mM for 3-acetyl-1-hydroxy-2-phenyl-1H-indole-5,6-dicarbonitrile (pH 7.4, 37°C); Homo sapiens [Chirkova 2018]
- 0.0679 mM for 1-N-allylthiocarbamoyl-3-(4-chlorophenyl)-5-(2-pyrrolyl)-4,5-dihydro-(1H)-pyrazole (pH 7.6, 37°C, selective for MAO-A, no preincubation); Rattus norvegicus [Gökhan-Kelekci 2007]
- 0.068 mM for N-(2-morpholinoethyl)nicotinamide (pH 7.4, 37°C, MAO-A); Rattus norvegicus [Shi 2010]
- 0.0685 mM for (4Z)-1-benzyl-4-[(2E)-[(3-methylphenyl)methylidene]hydrazinylidene]-3,4-dihydro-2lambda6,1-benzothiazine-2,2(1H)-dione (pH and temperature not specified in the publication); Homo sapiens [Ahmad 2018]
- 0.0687 mM for R-(-)-deprenyl (MAO-A, pH not specified in the publication, temperature not specified in the publication); Homo sapiens [Alcaro 2010]
- 0.069 mM for 1-thiocarbamoyl-3-(4-methylphenyl)-5-(2-chloro-3,4-dimethoxyphenyl)-4,5-dihydro-1H-pyrazole (no preincubation, monoamine oxidase B); Rattus norvegicus [Palaska 2008]
- 0.0694 mM for N-(2-methyl-1H-indol-5-yl)cyclohexanecarboxamide (pH 7.4, 37°C, MAO-A); Homo sapiens [Prins 2010]
- 0.0695 mM for trans-3-(2-thienyl)-2-(N-phenylthiocarbamoyl)-3,3a,4,5,6,7-hexahydro-2H-indazol (pH 7.6, 37°C, MAO-B); Rattus norvegicus [Goekhan-Kelekci 2009]
- 0.07 mM for 2-(1-acetyl-5-phenyl-4,5-dihydro-1H-pyrazol-3-yl)benzene-1,3-diol (IC50: 0.07 mM, MAO-B); Bos taurus [Chimenti 2006b]
- 0.07 mM for 2-(7-[(3-fluorobenzyl)oxy]-2-oxo-2H-chromen-4-yl)acetamide (pH 7.4, temperature not specified in the publication, MAO-A); Rattus norvegicus [Pisani 2009]
- 0.07 mM for 3-cyclohexylmethylamino-4-aminomethylpyridine dihydrochloride monohydrate; Rattus norvegicus [Bertini 2005]
- 0.0707 mM for 3-(2-furyl)-2-(N-phenylthiocarbamoyl)-3,3a,4,5,6,7-hexahydro-2H-indazol (pH 7.6, 37°C, MAO-B); Rattus norvegicus [Goekhan-Kelekci 2009]
- 0.071 mM for (2-phenylprop-2-en-1-yl)hydrazine; Homo sapiens [Dunkel 2008]
- 0.0713 mM for 1-(N-methylthiocarbamoyl)-3-(3-methoxyphenyl)-4,5-dihydropyrazole (pH 7.4, 37°C, recombinant MAO-B); Homo sapiens [Maccioni 2010]
- 0.0733 mM for malvidin 3-O,5-O-di-beta-D-glucoside (pH not specified in the publication, temperature not specified in the publication, MAO-B); Homo sapiens [Dreiseitel 2009]
- 0.074 mM for 4-chloro-N-(2-morpholinoethyl)nicotinamide (pH 7.4, 37°C, MAO-B); Rattus norvegicus [Shi 2010]
- 0.074 mM for 7-[(3-chlorobenzyl)oxy]-4-[2-(methylamino)ethyl]-2H-chromen-2-one (pH 7.4, temperature not specified in the publication, MAO-A); Rattus norvegicus [Pisani 2009]
- 0.075 mM for 6-chloro-N-(3-morpholinopropyl)nicotinamide (pH 7.4, 37°C, MAO-B); Rattus norvegicus [Shi 2010]
- 0.07586 mM for 3-phenyl-4-(phenylthio)isoquinoline (isoform MAO-B, at pH 7.4 and 37°C); Rattus norvegicus [Sampaio 2016]
- 0.0764 mM for (4Z)-1-benzyl-4-[(2E)-[1-(4-chlorophenyl)ethylidene]hydrazinylidene]-3,4-dihydro-2lambda6,1-benzothiazine-2,2(1H)-dione (pH and temperature not specified in the publication); Homo sapiens [Ahmad 2018]
- 0.079 mM for tert-butyl (2-[[2-(cyclohexylamino)-1-(3-hydroxyphenyl)-2-oxoethyl][2-(phenylcarbonyl)phenyl]amino]-2-oxoethyl)carbamate (37°C, no preincubation); Rattus norvegicus [Sunal 2007]
- 0.08 mM for 4-(1-acetyl-4,5-dihydro-1H-pyrazol-3-yl)benzene-1,3-diol (IC50: 0.08 mM, MAO-B); Bos taurus [Chimenti 2006b]
- 0.08 mM for 6-fluoro-N-(3-morpholinopropyl)nicotinamide (pH 7.4, 37°C, MAO-A); Rattus norvegicus [Shi 2010]
- 0.081 mM for [2-(4-fluorophenyl)prop-2-en-1-yl]hydrazine; Homo sapiens [Dunkel 2008]
- 0.081 mM for ethyl-4-hydroxy-3-methoxyphenylacetate (IC50: 0.081 mM, monoamine oxidase A); Homo sapiens [Tao 2005]
- 0.08149 mM for 4-(2,4-dichlorophenyl)-2-[2-(4-methylcyclohexylidene)hydrazinyl]-1,3-thiazole (MAO A, pH not specified in the publication, temperature not specified in the publication); Homo sapiens [Chimenti 2010a]
- 0.082 mM for 5-chloro-6-hydroxy-N-(3-morpholinopropyl)nicotinamide (pH 7.4, 37°C, MAO-B); Rattus norvegicus [Shi 2010]
- 0.08241 mM for 4-(4-fluorophenylseleno)-3-phenylisoquinoline (isoform MAO-B, at pH 7.4 and 37°C); Rattus norvegicus [Sampaio 2016]
- 0.083 mM for 1-acetyl-5-(3-methylphenyl)-3-phenyl-4,5-dihydro-1H-pyrazole (IC50: 0.083 mM, MAO-B); Bos taurus [Chimenti 2006b]
- 0.083 mM for 4-[1-acetyl-5-(4-methoxyphenyl)-4,5-dihydro-1H-pyrazol-3-yl]benzene-1,3-diol (IC50: 0.083 mM, MAO-B); Bos taurus [Chimenti 2006b]
- 0.0846 mM for 1-thiocarbamoyl-3-(4-methoxyphenyl)-4-methyl-4,5-dihydropyrazole (pH 7.4, 37°C, recombinant MAO-B); Homo sapiens [Maccioni 2010]
- 0.086 mM for 6-methyl-N-(2-morpholinoethyl)nicotinamide (pH 7.4, 37°C, MAO-A); Rattus norvegicus [Shi 2010]
- 0.087 mM for 3-(4-bromophenyl)-1-phenyl-4,5-dihydro-1H-pyrazole (IC50: 0.087 mM, MAO-B); Bos taurus [Chimenti 2006b]

References:
[Markoglou 2004] Markoglou, N.; Hsuesh, R.; Wainer, I.W. Immobilized enzyme reactors based upon the flavoenzymes monoamine oxidase A and B (2004), J. Chromatogr. B, 804, 295-302.
[Dittmann 2004] Dittmann, K.; Riese, U.; Hamburger, M. HPLC-based bioactivity profiling of plant extracts: a kinetic assay for the identification of monoamine oxidase-A inhibitors using human recombinant monoamine oxidase-A (2004), Phytochemistry, 65, 2885-2891.
[Tao 2005] Tao, G.; Irie, Y.; Li, D.J.; Keung, W.M. Eugenol and its structural analogs inhibit monoamine oxidase A and exhibit antidepressant-like activity (2005), Bioorg. Med. Chem., 13, 4777-4788.
[Chimenti 2006b] Chimenti, F.; Bolasco, A.; Manna, F.; Secci, D.; Chimenti, P.; Granese, A.; Befani, O.; Turini, P.; Cirilli, R.; La Torre, F.; Alcaro, S.; Ortuso, F.; Langer, T. Synthesis, biological evaluation and 3D-QSAR of 1,3,5-trisubstituted-4,5-dihydro-(1H)-pyrazole derivatives as potent and highly selective monoamine oxidase A inhibitors (2006), Curr. Med. Chem., 13, 1411-1428.
[Bertini 2005] Bertini, V.; Buffoni, F.; Ignesti, G.; Picci, N.; Trombino, S.; Iemma, F.; Alfei, S.; Pocci, M.; Lucchesini, F.; De Munno, A. Alkylamino derivatives of 4-aminomethylpyridine as inhibitors of copper-containing amine oxidases (2005), J. Med. Chem., 48, 664-670.
[Palaska 2008] Palaska, E.; Aydin, F.; Ucar, G.; Erol, D. Synthesis and monoamine oxidase inhibitory activities of 1-thiocarbamoyl-3,5-diphenyl-4,5-dihydro-1H-pyrazole derivatives (2008), Arch. Pharm., 341, 209-215.
[Gökhan-Kelekci 2007] Gökhan-Kelekci, N.; Yabanoglu, S.; Küepeli, E.; Salgin, U.; Özgen, O.; Ucar, G.; Ye?ilada, E.; Kendi, E.; Yesilada, A.; Bilgin, A.A. A new therapeutic approach in Alzheimer disease: some novel pyrazole derivatives as dual MAO-B inhibitors and antiinflammatory analgesics (2007), Bioorg. Med. Chem., 15, 5775-5786.
[Dunkel 2008] Dunkel, P.; Gelain, A.; Barlocco, D.; Haider, N.; Gyires, K.; Sperlagh, B.; Magyar, K.; Maccioni, E.; Fadda, A.; Matyus, P. Semicarbazide-sensitive amine oxidase/vascular adhesion protein 1: recent developments concerning substrates and inhibitors of a promising therapeutic target (2008), Curr. Med. Chem., 15, 1827-1839.
[Carotti 2007] Carotti, A.; Catto, M.; Leonetti, F.; Campagna, F.; Soto-Otero, R.; Mendez-Alvarez, E.; Thull, U.; Testa, B.; Altomare, C. Synthesis and monoamine oxidase inhibitory activity of new pyridazine-, pyrimidine- and 1,2,4-triazine-containing tricyclic derivatives (2007), J. Med. Chem., 50, 5364-5371.
[Sunal 2007] Sunal, S.G.; Yabanoglu, S.; Yesilada, A.; Ucar, G. Monoamine oxidase inhibitory activities of novel 3,4-dihydroquinolin-(1H)-2-one derivatives (2007), J. Neural Transm., 114, 717-719.
[Lee 2008b] Lee, S.A.; Hwang, J.S.; Han, X.H.; Lee, C.; Lee, M.H.; Choe, S.G.; Hong, S.S.; Lee, D.; Lee, M.K.; Hwang, B.Y. Methylpiperate derivatives from Piper longum and their inhibition of monoamine oxidase (2008), Arch. Pharm. Res., 31, 679-683.
[Upadhyay 2009] Upadhyay, A.K.; Edmondson, D.E. Development of spin-labeled pargyline analogues as specific inhibitors of human monoamine oxidases A and B (2009), Biochemistry, 48, 3928-3935.
[Saidemberg 2009] Saidemberg, D.M.; Ferreira, M.A.; Takahashi, T.N.; Gomes, P.C.; Cesar-Tognoli, L.M.; da Silva-Filho, L.C.; Tormena, C.F.; da Silva, G.V.; Palma, M.S. Monoamine oxidase inhibitory activities of indolylalkaloid toxins from the venom of the colonial spider Parawixia bistriata: functional characterization of PwTX-I (2009), Toxicon, 54, 717-724.
[Jia 2010] Jia, Z.; Wei, S.; Zhu, Q. Monoamine oxidase inhibitors: benzylidene-prop-2-ynyl-amines analogues (2010), Biol. Pharm. Bull., 33, 725-728.
[Alcaro 2010] Alcaro, S.; Gaspar, A.; Ortuso, F.; Milhazes, N.; Orallo, F.; Uriarte, E.; Yanez, M.; Borges, F. Chromone-2- and -3-carboxylic acids inhibit differently monoamine oxidases A and B (2010), Bioorg. Med. Chem. Lett., 20, 2709-2712.
[Geldenhuys 2010] Geldenhuys, W.J.; Darvesh, A.S.; Funk, M.O.; Van der Schyf, C.J.; Carroll, R.T. Identification of novel monoamine oxidase B inhibitors by structure-based virtual screening (2010), Bioorg. Med. Chem. Lett., 20, 5295-5298.
[Goekhan-Kelekci 2009] Goekhan-Kelekci, N.; Simsek, O.O.; Ercan, A.; Yelekci, K.; Sahin, Z.S.; I?ik, S.; Ucar, G.; Bilgin, A.A. Synthesis and molecular modeling of some novel hexahydroindazole derivatives as potent monoamine oxidase inhibitors (2009), Bioorg. Med. Chem., 17, 6761-6772.
[Shi 2010] Shi, L.; Yang, Y.; Li, Z.L.; Zhu, Z.W.; Liu, C.H.; Zhu, H.L. Design of novel nicotinamides as potent and selective monoamine oxidase a inhibitors (2010), Bioorg. Med. Chem., 18, 1659-1664.
[Chimenti 2010a] Chimenti, F.; Secci, D.; Bolasco, A.; Chimenti, P.; Granese, A.; Carradori, S.; Maccioni, E.; Cardia, M.C.; Yanez, M.; Orallo, F.; Alcaro, S.; Ortuso, F.; Cirilli, R.; Ferretti, R.; Distinto, S.; Kirchmair, J.; Langer, T. Synthesis, semipreparative HPLC separation, biological evaluation, and 3D-QSAR of hydrazothiazole derivatives as human monoamine oxidase B inhibitors (2010), Bioorg. Med. Chem., 18, 5063-5070.
[Prins 2010] Prins, L.H.; Petzer, J.P.; Malan, S.F. Inhibition of monoamine oxidase by indole and benzofuran derivatives (2010), Eur. J. Med. Chem., 45, 4458-4466.
[Maccioni 2010] Maccioni, E.; Alcaro, S.; Orallo, F.; Cardia, M.C.; Distinto, S.; Costa, G.; Yanez, M.; Sanna, M.L.; Vigo, S.; Meleddu, R.; Secci, D. Synthesis of new 3-aryl-4,5-dihydropyrazole-1-carbothioamide derivatives. An investigation on their ability to inhibit monoamine oxidase (2010), Eur. J. Med. Chem., 45, 4490-4498.
[BRENDA reference 712076] BRENDA reference 712076 
[Chimenti 2009b] Chimenti, F.; Fioravanti, R.; Bolasco, A.; Chimenti, P.; Secci, D.; Rossi, F.; Yanez, M.; Orallo, F.; Ortuso, F.; Alcaro, S. Chalcones: a valid scaffold for monoamine oxidases inhibitors (2009), J. Med. Chem., 52, 2818-2824.
[Pisani 2009] Pisani, L.; Muncipinto, G.; Miscioscia, T.F.; Nicolotti, O.; Leonetti, F.; Catto, M.; Caccia, C.; Salvati, P.; Soto-Otero, R.; Mendez-Alvarez, E.; Passeleu, C.; Carotti, A. Discovery of a novel class of potent coumarin monoamine oxidase B inhibitors: development and biopharmacological profiling of 7-[(3-chlorobenzyl)oxy]-4-[(methylamino)methyl]-2H-chromen-2-one methanesulfonate (NW-1772) as a highly potent, selective, revers (2009), J. Med. Chem., 52, 6685-6706.
[Dreiseitel 2009] Dreiseitel, A.; Korte, G.; Schreier, P.; Oehme, A.; Locher, S.; Domani, M.; Hajak, G.; Sand, P.G. Berry anthocyanins and their aglycons inhibit monoamine oxidases A and B (2009), Pharmacol. Res., 59, 306-311.
[Sun 2013] Sun, Y.; Chen, J.; Chen, X.; Huang, L.; Li, X. Inhibition of cholinesterase and monoamine oxidase-B activity by tacrine-homoisoflavonoid hybrids (2013), Bioorg. Med. Chem., 21, 7406-7417 .
[Koc 2014] Koc, G.?.; Tan, O.U.; Ucar, G.; Yildirim, E.; Erol, K.; Palaska, E. Synthesis and monoamine oxidase inhibitory activities of some 3-(4-fluorophenyl)-5-aryl-n-substituted-4,5-dihydro-(1H)-pyrazole-1-carbothioamide derivatives (2014), Drug Res., 64, 591-598 .
[Sampaio 2016] Sampaio, T.B.; Da Rocha, J.T.; Prigol, M.; Saraiva, R.A.; Nogara, P.F.; Stein, A.L.; da Rocha, J.B.; Zeni, G.; Nogueira, C.W. 4-Organoseleno-isoquinolines selectively and reversibly inhibit the cerebral monoamine oxidase B activity (2016), J. Mol. Neurosci., 59, 135-145 .
[Ahmad 2018] Ahmad, S.; Zaib, S.; Jalil, S.; Shafiq, M.; Ahmad, M.; Sultan, S.; Iqbal, M.; Aslam, S.; Iqbal, J. Synthesis, characterization, monoamine oxidase inhibition, molecular docking and dynamic simulations of novel 2,1-benzothiazine-2,2-dioxide derivatives (2018), Bioorg. Chem., 80, 498-510 .
[Qhobosheane 2019] Qhobosheane, M.; Legoabe, L.; Petzer, A.; Petzer, J. The monoamine oxidase inhibition properties of C6-mono- and N3/C6-disubstituted derivatives of 4(3H)-quinazolinone (2019), Bioorg. Chem., 85, 60-65 .
[Cheng 2019] Cheng, K.; Li, S.; Lv, X.; Tian, Y.; Kong, H.; Huang, X.; Duan, Y.; Han, J.; Xie, Z.; Liao, C. Design, synthesis and biological evaluation of novel human monoamine oxidase B inhibitors based on a fragment in an X-ray crystal structure (2019), Bioorg. Med. Chem. Lett., 29, 1012-1018 .
[Chirkova 2018] Chirkova, Z.; Kabanova, M.; Filimonov, S.; Abramov, I.; Petzer, A.; Engelbrecht, I.; Petzer, J.; Yu Suponitsky, K.; Veselovsky, A. An investigation of the monoamine oxidase inhibition properties of pyrrolo[3,4-f]indole-5,7-dione and indole-5,6-dicarbonitrile derivatives (2018), Drug Dev. Res., 79, 81-93 .